25C-NBOH
Rattus norvegicus, Comparative Toxicogenomics Database, MeSH C000721050

Effects on cell and tissue processes:
- 25C-NBOH results in decreased cellular metabolic process, in Myocytes, Cardiac, Cell Line (PMID 34843874)
